MNXR169393: reaction in the MetaNetX namespace

Reaction: hexacosanoyl-CoA + glycine = N-hexacosanoylglycine + H(+) + CoA
Mass and charge balanced.
Compounds:
- hexacosanoyl-CoA (MNXM1103880; chebi:64868), C47H82N7O17P3S, charge -4, SMILES CCCCCCCCCCCCCCCCCCCCCCCCCC(=O)SCCNC(=O)CCNC(=O)[C@H](O)C(C)(C)COP(=O)([O-])OP(=O)([O-])OC[C@H]1O[C@@H](N2C=NC3=C2N=CN=C3N)[C@H](O)[C@@H]1OP(=O)([O-])[O-]
- glycine (MNXM29; chebi:57305), C2H5NO2, charge 0, SMILES [NH3+]CC(=O)[O-]
- N-hexacosanoylglycine (MNXM158541; chebi:87414), C28H54NO3, charge -1, SMILES CCCCCCCCCCCCCCCCCCCCCCCCCC(=O)NCC(=O)[O-]
- H(+) (MNXM1; mnx:PROTON), H, charge 1, SMILES [H+]
- CoA (MNXM727276; chebi:57287), C21H32N7O16P3S, charge -4, SMILES CC(C)(COP(=O)([O-])OP(=O)([O-])OC[C@H]1O[C@@H](N2C=NC3=C2N=CN=C3N)[C@H](O)[C@@H]1OP(=O)([O-])[O-])[C@@H](O)C(=O)NCCC(=O)NCCS

The same reaction in each source database:
- Rhea 49772: hexacosanoyl-CoA + glycine = N-hexacosanoylglycine + CoA + H(+)
